Organism: Homo sapiens

Regulation collected from pathway and interaction resources:
Signalling regulators without a cited paper, each inhibits [this gene product]: CMC1, GNAQ [KEGG]
Binding partners, no direction known: KCNJ2 [HuRI, IntAct; PMID 32296183]

Intercellular roles and location: intracellular, ion channel, peripheral, plasma membrane, transmembrane, transporter

Target: KCNJ18
Identifier: B7U540
Protein name: Inward rectifier potassium channel 18